Organism: Homo sapiens
Type: enzyme
General function: Involved in glutamate-ammonia ligase activity
Specific function: ATP + L-glutamate + NH(3) = ADP + phosphate + L-glutamine
Domains: Gln-synt_C (PF00120), Gln-synt_N (PF03951)

Reactions
reaction R00253 (experimental data)

Pathways
2-Hydroxyglutric Aciduria (D And L Form) (SMP00136); 4-Hydroxybutyric Aciduria/Succinic Semialdehyde Dehydrogenase Deficiency (SMP00243); Glutamate Metabolism (SMP00072); Homocarnosinosis (SMP00385); Hyperinsulinism-Hyperammonemia Syndrome (SMP00339); Nitrogen metabolism (map00910); Succinic semialdehyde dehydrogenase deficiency (SMP00567)

Associated metabolites
L-Glutamine; L-Glutamic acid; Ammonia; Adenosine triphosphate; ADP; Phosphate; Famotidine

Gene Ontology
Function: glutamate-ammonia ligase activity; ammonia ligase activity; acid-ammonia (or amide) ligase activity; ligase activity; ligase activity, forming carbon-nitrogen bonds; catalytic activity
Process: nitrogen compound metabolic process; metabolic process; cellular metabolic process; glutamine metabolic process; cellular amino acid metabolic process; cellular amino acid and derivative metabolic process; glutamine biosynthetic process; glutamine family amino acid metabolic process

References
PMID 14702039

Protein: Glutamine synthetase (gene PIG59, UniProt A8YXX4, HMDBP07381)